Zfp469 (MGI:MGI:2684868)
Organism: Mus musculus
Type: Gene Ontology causal activity model

Annotated activities:
- Zfp469 has no recorded molecular function [no data found: GO_REF:0000015]
- Zfp469 acts causally upstream of or within collagen fibril organization (occurs in cornea stroma; input collagen type I trimer) [mutant phenotype: PMID 34368841]
- Zfp469 acts causally upstream of or within collagen fibril organization (occurs in skin; input collagen type I trimer) [mutant phenotype: PMID 34368841]
- Zfp469 acts causally upstream of or within substantia propria of cornea development (occurs in eye) [mutant phenotype: PMID 34368841]
- Zfp469 acts causally upstream of or within gene expression involved in extracellular matrix organization (input Col1a1; input Col1a2; input Kera) [mutant phenotype: PMID 34368841]
- Zfp469 acts causally upstream of or within extracellular matrix constituent secretion (occurs in keratocyte; input collagen type I trimer) [mutant phenotype: PMID 34368841]
- Zfp469 acts causally upstream of or within fibroblast proliferation (occurs in keratocyte) [mutant phenotype: PMID 34368841]
- Zfp469 acts causally upstream of or within cell-matrix adhesion [mutant phenotype: PMID 34368841]
Other statements:
- Zfp469 has no recorded location [no data found: GO_REF:0000015]